YRF1-3 (SGD:S000003528)
GO-CAM causal activity model. Organism: Saccharomyces cerevisiae S288C.

Annotated activities:
- YRF1-3 has DNA helicase activity [PMID 9837911]
- YRF1-3 acts in telomere maintenance via recombination [PMID 9837911]
Other statements:
- YRF1-3 (located in nucleus) [PMID 9837911]